Data on one enzyme class from the literature (BRENDA) (part 2 of 17)
Reaction: Hydrolysis of four peptide bonds in the viral precursor polyprotein, commonly with Asp or Glu in the P6 position, Cys or Thr in P1 and Ser or Ala in P1'
Natural substrates and products in Hepacivirus C: hepatitis virus C polyprotein + H2O -> ? (maturation of the viral polyprotein) [Cicero 1999, Bianchi 1999]; hepatitis C virus polyprotein + H2O -> ? (the enzyme is essential for processing of viral polyprotein) [Hwang 2000]; hepatitis C virus polyprotein + H2O -> ? (mutational cleavage) [Koch 2001]; mitochondrial antiviral signaling protein + H2O -> ? (i.e. MAVS, cleavage at Cys-508) [Li 2005]; CARDIF + H2O -> ? (NS3-4A cleaves Cardif (adaptor protein of retinoic acid-inducible gene I or melanoma differentiation-associated gene-5), resulting in an interruption of the Cardif-mediated pathway in non-neoplastic human hepatocyte PH5CH8 cells) [Dansako 2009]; NS3-4A lacks the ability to cleave endogenous TRIF, regardless of HCV strains derived from patients with different stages of hepatic disease. Inflammatory cytokine production by NF-kappaB activation via the TRIF-mediated pathway also remains unsuppressed by NS3-4A [Dansako 2009]; CARDIF + H2O -> ? (NS3-4A cleaves Cardif (CARD adaptor-inducing) by generating a 70 kDa fragment. NS3-4A-mediated cleavage, is not caspase-dependent. Cardif mutant C508A is resistant to NS3-4A-mediated cleavage) [Rebsamen 2008]; caspase recruitment domain adaptor-inducing IFN-beta (Cardif) + H2O -> ? [Aparicio 2011]; NS3/4A protease is responsible for cleaving the viral polyprotein at junctions 3-4A, 4A4B, 4B5A, and 5A5B and two host cell adaptor proteins of the innate immune response, TRIF and MAVS [Romano 2011]
Substrates and products in Hepacivirus C: 7-methoxycoumarin-4-acetyl-DEMEECASHLPYK-(epsilon-NHCOCH3) + H2O -> 7-methoxycoumarin-4-acetyl-DEMEEC + ASHLPYK-(epsilon-NHCOCH3) [Sardana 1999]; 7-methoxycoumarin-4-acetyl-EDASTPCSGSN-(4-nitro)Phe + H2O -> 7-methoxycoumarin-4-acetyl-EDASTPC + SGSN-(4-nitro)Phe [Sardana 1999]; acetyl-DEMEECASHLPYK-(epsilon-NHCOCH3) + H2O -> acetyl-DEMEEC + ASHLPYK-(epsilon-NHCOCH3) [Sardana 1999]; precursor polyprotein of hepatitis C virus + H2O -> ? [Cicero 1999, Steink¦hler 1996]; non-structural protein NS5B of hepatitis C virus + H2O -> ? + DDIVPC-OH (product: N-terminal hexapeptide) [Llinas-Brunet 1998]; Ac-DEEMECASHLPYK-NH2 + H2O -> Ac-DEEMEC + ASHLPYK-NH2 [Dimasi 1998]; DTEDVVCCSMSYTWTGK + H2O -> DTEDVVCC + SMSYTWTGK [Taremi 1998]; DCSTPCSGSW-NH2 + H2O -> DCSTPC + SGSW-NH2 [Steinkuhler 1998]; DEMEECASHLPYK + H2O -> DEMEEC + ASHLPYK [Steinkuhler 1998]; EDVV-4-aminobutyric acid-CSMSY-NH2 + H2O -> EDVV-4-aminobutyric acid-C + SMSY-NH2 [Steinkuhler 1998]; EDVVAbuCSMSY-NH2 + H2O -> ? [Steinkuhler 1998]; cleavage pattern for structural and non-structural proteins of hepatitis C virus [Markland 1997]; 4-(4-dimethylaminophenylazo)benzoyl-DEMEECASHE-5-(2-aminoethylamino)-1-sulfonic acid + H2O -> 4-(4-dimethylaminophenylazo)benzoyl-DEMEEC + ASHE-5-(2-aminoethylamino)-1-sulfonic acid [Wilkinson 1997]; succinyl-DEMEECASHPYPY-NH2 + H2O -> succinyl-DEMEEC + ASHPYPY-NH2 [Wilkinson 1997]; succinyl-EDVVPCSMYSTW-NH2 + H2O -> ? [Wilkinson 1997]; DEMEECSQHLPYI + H2O -> DEMEEC + SQHLPYI [Landro 1997]; ECTTPCSGSWIRD + H2O -> ECTTPC + SGSWIRD [Landro 1997]; EDVV-4-aminobutyryl-CSMSY + H2O -> EDVV-4-aminobutyryl-C + SMSY [Landro 1997, Zhou 2008]; Glu-Asp-Val-Val-4-aminobutyryl-Cys-p-nitroanilide + H2O -> Glu-Asp-Val-Val-4-aminobutyryl-Cys + 4-nitroaniline [Landro 1997]; 9-fluorenylmethyloxycarbonyl-YQEFDEMEECASHLPYIEQG + H2O -> 9-fluorenylmethyloxycarbonyl-YQEFDEMEEC + ASHLPYIEQG [Steinkuhler 1996]; Ac-EMEECASHLP + H2O -> Ac-EMEEC + ASHLP [Steinkuhler 1996]; Ac-YQEFDEMEECAS + H2O -> Ac-YQEFDEMEEC + AS [Steinkuhler 1996]; Ac-YQEFDEMEECASH + H2O -> Ac-YQEFDEMEEC + ASH [Steinkuhler 1996]; Ac-YQEFDEMEECASHL + H2O -> Ac-YQEFDEMEEC + ASHL [Steinkuhler 1996]; Ac-YQEFDEMEECASHLP + H2O -> Ac-YQEFDEMEEC + ASHLP [Steinkuhler 1996]; decameric peptide spanning from P6-P4' required as a minimum [Steinkuhler 1996]; ATPase activity [DæSouza 1995]; non-structural protein NS5B of hepatitis C virus + H2O -> ? + DDIVPC-OH [DæSouza 1995]; EAGDDIVPCSMSYTWTGA-OH + H2O -> EAGDDIVPC + SMSYTWTGA-OH [Koch 2001]
Substrates and products in Hepacivirus C: EAGDNIVPCSMSYTWTGA-OH + H2O -> EAGDNIVPC + SMSYTWTGA-OH [Koch 2001]; EAGNDIVPCSMSYTWTGA-OH + H2O -> EAGNDIVPC + SMSYTWTGA-OH [Koch 2001]; EAGNNIVPCSMSYTWTGA-OH + H2O -> EAGNNIVPC + SMSYTWTGA-OH [Koch 2001]; acetyl-Asp-Glu-Asp-(5-[(2'-aminoethyl)-amino]naphthalenesulfonic acid)-Glu-Glu-(alpha-aminobutyryl)PSI[COO]Ala-Ser-Lys-(4-[[4'-(dimethylamino)phenyl]azo]-benzoic acid)-NH2 + H2O -> ? [Archer 2002]; DDICPCSMSYTW-OH + H2O -> DDICPC + SMSYTW-OH [Rancourt 2004]; acetyl-DTEDVVP-norvaline-O-4-phenylazophenol + H2O -> ? [Beyer 2001]; viral polyprotein + H2O -> ? [Beyer 2001]; CD8-1 + H2O -> ? (synthetic substrate consisting of lymphocyte surface antigen CD8alpha, an enzyme cleavage site and a membrane anchor featuring an endoplasmic reticulum retention sequence) [Pacini 2004]; SEAP-1 + H2O -> ? (synthetic substrate consisting of alkaline phosphatase, an enzyme cleavage site and a membrane anchor featuring an endoplasmic reticulum retention sequence) [Pacini 2004]; o-aminobenzoyl (Abz)-L-Asp-L-Asp-L-Ile-L-Val-L-Pro-L-Cys-L-Ser-L-Met-L-Ser-L-Tyr(3-NO2)-L-Thr-NH2 + H2O -> ? (i.e. IQGS-1, internally quenched fluorogenic substrate) [Hamill 2005]; Ac-DTEDVVP(Nva)-O-4-phenylazophenyl ester + H2O -> ? [Tong 2006]; Ac-DTEDVVP(Nva)-O-4-PAP + H2O -> ? [Venkatraman 2006]; Ac-L-Asp-L-Glu-L-Asp-(EDANS)-L-Glu-L-Glu-alpha-aminobutyric acid-PSI[COO]-L-Ala-L-Ser-L-Lys-(DABCYL)-NH2 + H2O -> ? [Lin 2005]; EDVVPCSMSYN + H2O -> ? [Tedbury 2007]; NS2/3 precursor is able to auto-cleave [Tedbury 2007]; CARDIF + H2O -> ? [De Francesco 2007]; enzyme's requirement of peptide substrates of 10 amino acids in length, spanning from P6 to P4' [De Francesco 2007]; TRIF + H2O -> ? [De Francesco 2007]; viral polyprotein + H2O -> ? (proteolytic cleavage at the four junctions NS3/NS4A, NS5A/NS5B, NS4A/NS4B and NS4B/NS5A. NS3-dependent cleavage sites of the polyprotein have the consensus sequence Asp/Glu-(Xaa)4-Cys/Thr-Ser/Ala-(Xaa)2-Leu/Trp/Tyr, with the most efficient cleavage occurring after cysteine) [De Francesco 2007]; Ac-Asp-Glu-Glu(EDANS)-Glu-Glu-AlgPSI[COO]-Ala-Ser-Lys(DABCYL)-amide + H2O -> ? [Konstantinidis 2007]; Ac-Asp-Glu-Lys(TAMRA)-Glu-Glu-AbuPSI[COO]-Ala-Ser-Lys(QSY-7)-amide + H2O -> ? (efficient substrate for the protease) [Konstantinidis 2007]; acetyl-DED(EDANS)EEalpha-aminobutyryl-psi(COO)ASK(DABCYL)-NH2 + H2O -> ? [Zhou 2008]; Ac-Asp-Glu-Asp(EDANS)-Glu-Glu-Abu-psi-(COO)Ala-Ser-Lys(DABCYL)-NH2 + H2O -> ? [Johansson 2006, Baeck 2007]; Ac-Asp-Glu-Asp(EDANS)-Glu-Glu-Abu-psi-[COO]Ala-Ser-Lys(DABCYL)-NH2 + H2O -> ? [Thorstensson 2007]
Substrates and products in Hepacivirus C: interferon promoter stimulator-1 + H2O -> ? (protease domain of NS3-4A is sufficient for targeting and cleavage. Targeted cleavage inhibits downstream signaling to interferon regulatory factor-3 and nuclear factor kappaB) [Johnson 2007]; NS5AB polyprotein + H2O -> ? [Johnson 2007]; EDVV-Abu-CSMSY + H2O -> ? [Zhou 2007]; Ac-DED-(EDANS)-EEAbupsi[COO]ASK(Dabcyl)-NH2 + H2O -> ? [Poliakov 2007]; chimeric form of the Gal4VP16 transcription factor is activated in the presence of the hepatitis C virus NS3/4A protease to induce different reporter genes (choramphenical acetyltransferase, green fluorescent protein and the cell-surface marker H-2Kk) through the (Gal4)5-E1b promoter. NS5A/5B trans-cleavage motif of hepatitis C virus of genotype 1a inserted between Gal4VP16 and the N terminus of the endoplasmic reticulum-resident protein PERK is cleaved specifically by NS3/4A [Breiman 2006]; MAVS/IPS-1 + H2O -> ? [Cheng 2006]; NS5A/5B + H2O -> ? [Oliva 2007]; Hepatitis virus C polyprotein NS5A/NS5B + H2O -> ? (123% catalytic efficiency) [Franco 2008]; Hepatitis virus C polyprotein NS5A/NS5B + H2O -> ? (165% catalytic efficiency) [Franco 2008]; Hepatitis virus C polyprotein NS5A/NS5B + H2O -> ? (23.5% catalytic efficiency) [Franco 2008]; Hepatitis virus C polyprotein NS5A/NS5B + H2O -> ? (38.4% catalytic efficiency) [Franco 2008]; Hepatitis virus C polyprotein NS5A/NS5B + H2O -> ? (39.1% catalytic efficiency) [Franco 2008]; Hepatitis virus C polyprotein NS5A/NS5B + H2O -> ? (53.2% catalytic efficiency) [Franco 2008]; Hepatitis virus C polyprotein NS5A/NS5B + H2O -> ? (58.8% catalytic efficiency) [Franco 2008]; Hepatitis virus C polyprotein NS5A/NS5B + H2O -> ? (68.4% catalytic efficiency) [Franco 2008]; Hepatitis virus C polyprotein NS5A/NS5B + H2O -> ? (70.6% catalytic efficiency) [Franco 2008]; Hepatitis virus C polyprotein NS5A/NS5B + H2O -> ? (72.6% catalytic efficiency) [Franco 2008]; Hepatitis virus C polyprotein NS5A/NS5B + H2O -> ? (73.9% catalytic efficiency) [Franco 2008]; Hepatitis virus C polyprotein NS5A/NS5B + H2O -> ? (86.5% catalytic efficiency) [Franco 2008]; RetS1 peptide substrate + H2O -> ? [Lin 2009]; NS3 needs NS4a as a cofactor [El Hefnawi 2009]; NS5A/B polyprotein + H2O -> ? [Wang 2010]; anthraniloyl-DDIVP-Abu[C(O)-O] AMY(3-NO2)-TW-OH + H2O -> ? [Massariol 2010]; anthranilyl-DDIVPAbu[C(O)-O]AMY(3-NO2)TW-OH + H2O -> ? [Thibeault 2009]; comparison of the cleavage efficiencies of all known HCV NS3-4A cleavage sequences in a cell-based system is reported. NS4B/NS5A and NS5A/NS5B are both processed efficiently in trans, in contrast to NS3/NS4A and NS4A/NS4B, which are not processed significantly above background. ER-anchoring of the substrate is critical for its cleavage by NS3-4A. Other HCV proteins or replicase components do not change NS3-4A substrate selectivity or activity [Martin 2011]
Substrates and products in Hepacivirus C: acetyl-DTEDVVCCSMSYTWTGK + H2O -> ? [Liu 2011]; Ac-Asp-Glu-Asp(EDANS)-Glu-Glu-Abu-PSI[COO]Ala-Ser-Lys(DABCYL) + H2O -> ? [Geitmann 2011]; peroxidase GPx8 + H2O -> ? (product: membrane-associated peroxidase GPx8 is a cellular substrate of the hepatitis C virus NS3-4A protease. Cleavage by NS3-4A occurs at Cys11, removing the cytosolic tip of GPx8, and is observed in different experimental systems as well as in liver biopsies from patients with chronic HCV) [Morikawa 2014]
Cofactors in Hepacivirus C: NS4 required [Wyss 2004]; solution structure and dynamics of the single-chain hepatitis C virus NS3 protease NS4A cofactor complex. The NS4A-bound NS3 protease is in slow conformation exchange with the NS4A-free conformation [McCoy 2001]; NS-4A cofactor [Zuo 2007, Venkatraman 2007]; requires the noncovalently-associated viral protein NS4A for optimal catalytic activity. NS4A increases the enzymatic activity of NS3 by stabilizing the N-terminal domain of the protease, by optimizing the orientation of the residues of the catalytic triad and by contributing to the formation of the substrate recognition site [De Francesco 2007]; KKGSVVIVGRIVLSCK [Zhou 2008]; NS4A cofactor peptide [Zhou 2008, Baeck 2007]; KKGSVVIVGRIVLSGK (NS4A cofactor) [Johansson 2006]; NS4A cofactor, KKGSVVIVGRIVLSGK [Thorstensson 2007]; efficient NS3-4A proteolytic activity requires the protease domain and its NS4A cofactor but does not require the NS3 helicase domain [Johnson 2007]; KKGSVVIVGRIVLSGK (cofactor peptide KK4A) [Zhou 2007]; KKGSVVIVGRIVLSGKPAIIPKK (NS-4A cofactor) [Zhou 2007]; KKGSVVIVGRIVLSGK [Poliakov 2007]; full NS3 protease activity requires association with NS4A [Breiman 2006]; enhancement of NS3 catalytic efficiency by the NS4A cofactor depends on a few specific amino acid residues [Franco 2008]
Metals and ions in Hepacivirus C: Zinc (His149 may be an integral part of zinc coordination, may have a structural rather than a catalytic role, effects on protein folding or post-folding stability) [Kim 1996, Love 1996]; Zn2+ (both auto-cleavage and NS3 protease activity are zinc-dependent. NS2/3 auto-cleavage activity is more sensitive to zinc chelation by 1,10-phenanthroline than the NS3 protease activity) [Tedbury 2007]; Zn2+ (plays a critical role in maintaining structural stability and integrity of the protein) [Venkatraman 2007]; Zn2+ (zinc-dependent serine protease. zinc ion is not involved in the catalytic mechanism but it is essential for the structural integrity of the protein. The global unfolding heat capacity is dominated by the zinc dissociation step, suggesting that the binding of zinc induces a significant structural rearrangement of the protein. Contrary to other homologous zinc-dependent proteases, the zinc-free NS3 protease is not completely unstructured) [Abian 2010]; Zn2+ in the absence of Zn+2, the NS3 protease adopts a partially-folded inactive conformation [Abian 2013]
Activators (+) in Hepacivirus C: NS4A (NS4A is a 54 residue amphipathic peptide acting as a cofactor and possibly assisting the membrane-localization of NS3) [Kim 1996]; NS4A (enhances the activity of NS3 protease in all cleavages via the formation of an NS3/NS4A) [Kim 1996, Sardana 1999, Cicero 1999, Llinas-Brunet 1998, Landro 1997]; NS4A (hydrophobic central core of NS4A corresponding to residues 21-34, kinetic value for a modified peptide modified with a KK residue at the C-terminus to enhance solubility, Km: 0.00076 mM, kcat: 9 per min) [Sardana 1999]; DTT (required for maximal activity) [Wilkinson 1997]; Triton X-100 (required for maximal activity) [Wilkinson 1997]; NS4A (cofactor for efficient for efficient cleavage at four sites in the nonstructural region, biological importance of the NS4A N-terminus, in fully potentiating NS3 enzymatic activity) [Butkiewicz 2000]; Pep4AK (cofactor, peptide spanning the central hydrophobic core of the NS4A protein, with a three-lysine tag at the N-terminus) [Ingallinella 2002]; NS4A [Archer 2002]; SP6EVC/S (inhibits by slow tight binding mechanism characteristics of serpin molecules, operating as a suicide substrate inhibitor. HCV-Pep4A is required for efficient formation of SDS-stable complex between NS3 protein and SP6EVC/S) [Richer 2004]; both auto-cleavage and NS3 protease activity show absolute requirement for cysteine residues 1123, 1125 and 1171 within NS3. Cysteine 922 (within NS2) is only required for NS2/3 auto-cleavage activity and histidine 1175 is only required for NS3 activity. Complete NS3 protease domain (including the C-terminal alpha-helix) is required for NS2/3 auto-cleavage, the activity of the NS3 protease is not essential [Tedbury 2007]; NS4A peptide [Thibeault 2009]; NS4A protein (NS4A serves as a cofactor for NS3 protease and helicase activities) [Lemm 2010]; 4A cofactor peptide [Liu 2011]; NS4A cofactor peptide (NS3-NS4A interaction consists of a high-affinity and a low-affinity interaction, contributing equally to the overall binding. By immobilizing NS3 alone or together with NS4A it is shown that inhibitors have a higher affinity for NS3 in the presence of NS4A. NS4A thus has a direct effect on the binding of inhibitors to NS3 and not only on catalysis) [Geitmann 2011]
Inhibitors (-) in Hepacivirus C: acetyl-3,3-diphenylalanine-beta-cyclohexylalanine-Cys-OH (0.3 mM, 50% inhibition) [Cicero 1999]; acetyl-Asp-Glu-3,3-diphenylalanine-Glu-beta-cyclohexylalanine-Cys-OH (0.00005 mM, 50% inhibition) [Cicero 1999, Bianchi 1999]; acetyl-Asp-Glu-3,3-diphenylalanine-Ile-beta-cyclohexylalanine-OH (0.046 mM, 50% inhibition) [Cicero 1999]; acetyl-Glu-3,3-diphenylalanine-Glu-beta-cyclohexyalanine-Cys-OH (0.0014 mM, 50% inhibition) [Cicero 1999]; acetyl-Glu-beta-cyclohexylalanine-Cys-OH (0.46 mM, 50% inhibition) [Cicero 1999]; acetyl-Asp-Glu-Leu-Glu-beta-cyclohexylalanine-Cys-OH (0.0026 mM, 50% inhibition) [Bianchi 1999]; acetyl-Asp-Glu-Leu-Ile-beta-cyclohexylalanine-Cys-OH (0.00006 mM, 50% inhibition) [Bianchi 1999]; acetyl-Asp-Glu-Met-Glu-beta-cyclohexylalanine-Cys-OH (0.00035 mM, 50% inhibition) [Bianchi 1999]; acetyl-Asp-Glu-Met-Glu-Glu-Cys-OH (0.001 mM, 50% inhibition) [Bianchi 1999]; acetyl-Glu-Leu-Glu-beta-cyclohexylalanine-Cys-OH (5 mM, 50% inhibition) [Bianchi 1999]; N-acetyl-L-alpha-aspartyl-L-alpha-glutamyl-beta-phenyl-L-phenylalanyl-L-alpha-glutamyl-3-cyclohexyl-L-alanine (1.17 mM, 50% inhibition) [Bianchi 1999]; Ac-DDIVPC-OH (0.04 mM, 50% inhibition) [Llinas-Brunet 1998]; Ac-DVIVPC-OH (0.0075 mM, 50% inhibition) [Llinas-Brunet 1998]; DDIVPC-OH (0.071 mM, 50% inhibition) [Llinas-Brunet 1998]; NaCl [Dimasi 1998]; DCSTPC-OH [Steinkuhler 1998]; DEMEEC-NH2 [Steinkuhler 1998]; DEMEEC-OH [Steinkuhler 1998]; EDVVAbuC-OH [Steinkuhler 1998]; Cu2+ [Markland 1997]; no inhibition by bestatin, EDTA, Mn2+, Mg2+, Ca2+, K+ [Markland 1997]; N-tosyl-Phe chloromethyl ketone [Markland 1997, DæSouza 1995]; Nalpha-p-tosyl-Lys chloromethyl ketone [Markland 1997, DæSouza 1995]; 1,10-phenanthroline (0.26 mM, 50% inhibition) [Mori 1996]; 3,4-dichloroisocoumarin (0.03 mM, 50% inhibition) [Mori 1996]; 4-(2-aminoethyl)-benzenesulfonyl fluoride (0.45 mM, 50% inhibition) [Mori 1996]; 4-(amidinophenyl)-methanesulfonyl fluoride (1.89 mM, 50% inhibition) [Mori 1996]; chymostatin (0.71 mM, 50% inhibition) [Mori 1996]; EDTA (0.007 mM, 50% inhibition) [Mori 1996]; EGTA (1.6 mM, 50% inhibition) [Mori 1996]; iodoacetamide (0.26 mM, 50% inhibition) [Mori 1996]; N-tosyl-Phe chloromethyl ketone (0.03 mM, 50% inhibition) [Mori 1996]; Nalpha-p-tosyl-Lys chloromethyl ketone (0.15 mM, 50% inhibition) [Mori 1996]; phenylmethanesulfonyl fluoride (0.6 mM, 50% inhibition) [Mori 1996]; trans-1,2-cyclohexanediamine-N,N,N',N'-tetraacetic acid (0.007 mM, 50% inhibition) [Mori 1996]

Enzyme: EC 3.4.21.98: hepacivirin.

References:
[Kim 1996] Kim, J.L.; Morgenstern, K.A.; Lin, C.; Fox, T.; Dwyer, M.D.; Landro, J.A.; Chambers, S.P.; Markland, W.; Lepre, C.A.; OµMalley, E.T.; Harbeson, S.L.; Rice, C.M.; Murcko, M.A.; Caron, P.R.; Thomson, J.A. Crystal structure of the hepatitis C virus NS3 protease domain complexed with a synthetic NS4A cofactor peptide [published erratum appears in Cell 1997 Apr 4;89(1):159 (1996), Cell, 87, 343-355.
[Love 1996] Love, R.A.; Parge, H.E.; Wickersham, J.A.; Hostomsky, Z.; Habuka, N.; Moomaw, E.W.; Adachi, T.; Hostomska, Z. The crystal structure of hepatitis C virus NS3 proteinase reveals a trypsin-like fold and a structural zinc binding site (1996), Cell, 87, 331-342.
[Sardana 1999] Sardana, V.V.; Blue, J.T.; Zugay-Murphy, J.; Sardana, M.K.; Kuo, L.C. An uniquely purified HCV NS3 protease and NS4A(21-34) peptide form a highly active serine protease complex in peptide hydrolysis (1999), Protein Expr. Purif., 16, 440-447.
[Cicero 1999] Cicero, D.O.; Barbato, G.; Koch, U.; Ingallinella, P.; Bianchi, E.; Nardi, M.C.; Steinkuhler, C.; Cortese, R.; Matassa, V.; de Francesco, R.; Pessi, A.; Bazzo, R. Structural characterization of the interactions of optimized product inhibitors with the N-terminal proteinase domain of the hepatitis C virus (HCV) NS3 protein by NMR and modelling studies (1999), J. Mol. Biol., 289, 385-396.
[Bianchi 1999] Bianchi, E.; Orru, S.; Dal Piaz F.; Ingenito, R.; Casbarra, A.; Biasiol, G.; Koch, U.; Pucci, P.; Pessi, A. Conformational changes in human hepatitis C virus NS3 protease upon binding of product-based inhibitors (1999), Biochemistry, 38, 13844-13852.
[Llinas-Brunet 1998] Llinas-Brunet, M.; Bailey, M.; Fazal, G.; Goulet, S.; Halmos, T.; Laplante, S.; Maurice, R.; Poirier, M.; Poupart, M.A.; Thibeault, D.; Wernic, D.; Lamarre, D. Peptide-based inhibitors of the hepatitis C virus serine protease (1998), Bioorg. Med. Chem. Lett., 8, 1713-1718.
[Dimasi 1998] Dimasi, N.; Pasquo, A.; Martin, F.; di Marco, S.; Steinkuhler, C.; Cortese, R.; Sollazzo, M. Engineering, characterization and phage display of hepatitis C virus NS3 protease and NS4A cofactor peptide as a single-chain protein (1998), Protein Eng., 11, 1257-1265.
[Taremi 1998] Taremi, S.S.; Beyer, B.; Maher, M.; Yao, N.; Prosise, W.; Weber, P.C.; Malcolm, B.A. Construction, expression, and characterization of a novel fully activated recombinant single-chain hepatitis C virus protease (1998), Protein Sci., 7, 2143-2149.
[Steinkuhler 1998] Steinkuhler, C.; Biasiol, G.; Brunetti, M.; Urbani, A.; Koch, U.; Cortese, R.; Pessi, A.; de Francesco, R. Product inhibition of the hepatitis C virus NS3 protease (1998), Biochemistry, 37, 8899-8905.
[Markland 1997] Markland, W.; Petrillo, R.A.; Fitzgibbon, M.; Fox, T.; McCarrick, R.; McQuaid, T.; Fulghum, J.R.; Chen, W.; Fleming, M.A.; Thomson, J.A.; Chambers, S.P. Purification and characterization of the NS3 serine protease domain of hepatitis C virus expressed in Saccharomyces cerevisiae (1997), J. Gen. Virol., 78, 39-43.
[Wilkinson 1997] Wilkinson, T.C.I.; Bunyard, P.R.; Quirk, K; Wilkinson, C.S. Characterisation of an HCV NS3/NS4A proteinase fusion protein expressed in E.coli using synthetic peptide substrates (1997), Biochem. Soc. Trans., 25, S624.
[Landro 1997] Landro, J.A.; Raybuck, S.A.; Luong, Y.P.C.; OæMalley, E.T.; Harbeson, S.L.; Morgenstern, K.A.; Rao, G.; Livingston, D.J. Mechanistic role of an NS4A peptide cofactor with the truncated NS3 protease of hepatitis C virus: elucidation of the NS4A stimulatory effect via kinetic analysis and inhibitor mapping (1997), Biochemistry, 36, 9340-9348.
[Steinkuhler 1996] Steinkuhler, C.; Urbani, A.; Tomei, L.; Biasiol., G.; Sardana, M.; Bianchi, E.; Pessi, A.; de Francesco, R. Activity of purified hepatitis C virus protease NS3 on peptide substrates (1996), J. Virol., 70, 6694-6700.
[Steink¦hler 1996] Steink¦hler, C.; Tomei, L.; de Francesco, R. In vitro activity of hepatitis C virus protease NS3 purified from recombinant Baculovirus-infected Sf9 cells (1996), J. Biol. Chem., 271, 6367-6373.
[Mori 1996] Mori, A.; Yamada, K.; Kimura, J.; Koide, J.; Yuasa, S.; Yamada, E.; Miyamura, T. Enzymatic characterization of purified NS3 serine proteinase of hepatitis C virus expressed in Escherichia coli (1996), FEBS Lett., 378, 37-42.
[DæSouza 1995] DæSouza, E.D.A.; Grace, K.; Sangar, D.V.; Rowlands, D.J.; Clarke, B.E. In vitro cleavage of hepatitis C virus polyprotein substrates by purified recombinant NS3 protease (1995), J. Gen. Virol., 76, 1729-1736.
[Butkiewicz 2000] Butkiewicz, N.J.; Yao, N.; Wright-Minogue, J.; Zhang, R.; Ramanathan, L.; Lau, J.Y.; Hong, Z.; Dasmahapatra, B. Hepatitis C NS3 protease: restoration of NS4A cofactor activity by N-biotinylation of mutated NS4A using synthetic peptides (2000), Biochem. Biophys. Res. Commun., 267, 278-282.
[Hwang 2000] Hwang, J.; Fauzi, H.; Fukuda, K.; Sekiya, S.; Kakiuchi, N.; Shimotohno, K.; Taira, K.; Kusakabe, I.; Nishikawa, S. The RNA aptamer-binding site of hepatitis C virus NS3 protease (2000), Biochem. Biophys. Res. Commun., 279, 557-562.
[Koch 2001] Koch, U.; Biasiol, G.; Brunetti, M.; Fattori, D.; Pallaoro, M.; Steinkühler, C. Role of charged residues in the catalytic mechanism of hepatitis C virus NS3 protease: electrostatic precollision guidance and transition-state stabilization (2001), Biochemistry, 40, 631-640.
[Ingallinella 2002] Ingallinella, P.; Fattori, D.; Altamura, S.; Steinkuhler, C.; Koch, U.; Cicero, D.; Bazzo, R.; Cortese, R.; Bianchi, E.; Pessi, A. Prime site binding inhibitors of a serine protease: NS3/4A of hepatitis C virus (2002), Biochemistry, 41, 5483-5492.
[Archer 2002] Archer, S.J.; Camac, D.M.; Wu, Z.J.; Farrow, N.A.; Domaille, P.J.; Wasserman, Z.R.; Bukhtiyarova, M.; Rizzo, C.; Jagannathan, S.; Mersinger, L.J.; Kettner, C.A. Hepatitis C virus NS3 protease requires its NS4A cofactor peptide for optimal binding of a boronic acid inhibitor as shown by NMR (2002), Chem. Biol., 9, 79-92.
[Richer 2004] Richer, M.J.; Juliano, L.; Hashimoto, C.; Jean, F. Serpin mechanism of hepatitis C virus nonstructural 3 (NS3) protease inhibition: induced fit as a mechanism for narrow specificity (2004), J. Biol. Chem., 279, 10222-10227.
[Wyss 2004] Wyss, D.F.; Arasappan, A.; Senior, M.M.; Wang, Y.S.; Beyer, B.M.; Njoroge, F.G.; McCoy, M.A. Non-peptidic small-molecule inhibitors of the single-chain hepatitis C virus NS3 protease/NS4A cofactor complex discovered by structure-based NMR screening (2004), J. Med. Chem., 47, 2486-2498.
[Rancourt 2004] Rancourt, J.; Cameron, D.R.; Gorys, V.; Lamarre, D.; Poirier, M.; Thibeault, D.; Llinas-Brunet, M. Peptide-based inhibitors of the hepatitis C virus NS3 protease: structure-activity relationship at the C-terminal position (2004), J. Med. Chem., 47, 2511-2522.
[McCoy 2001] McCoy, M.A.; Senior, M.M.; Gesell, J.J.; Ramanathan, L.; Wyss, D.F. Solution structure and dynamics of the single-chain hepatitis C virus NS3 protease NS4A cofactor complex (2001), J. Mol. Biol., 305, 1099-1110.
[Beyer 2001] Beyer, B.M.; Zhang, R.; Hong, Z.; Madison, V.; Malcolm, B.A. Effect of naturally occurring active site mutations on hepatitis C virus NS3 protease specificity (2001), Proteins Struct. Funct. Genet., 43, 82-88.
[Pacini 2004] Pacini, L.; Bartholomew, L.; Vitelli, A.; Migliaccio, G. Reporter substrates for assessing the activity of the hepatitis C virus NS3-4A serine protease in living cells (2004), Anal. Biochem., 331, 46-59.
[Hamill 2005] Hamill, P.; Jean, F. Enzymatic characterization of membrane-associated hepatitis C virus NS3-4A heterocomplex serine protease activity expressed in human cells (2005), Biochemistry, 44, 6586-6596.
[Tong 2006] Tong, X.; Guo, Z.; Wright-Minogue, J.; Xia, E.; Prongay, A.; Madison, V.; Qiu, P.; Venkatraman, S.; Velazquez, F.; Njoroge, F.G.; Malcolm, B.A. Impact of naturally occurring variants of HCV protease on the binding of different classes of protease inhibitors (2006), Biochemistry, 45, 1353-1361.
[Venkatraman 2006] Venkatraman, S.; Njoroge, F.G.; Wu, W.; Girijavallabhan, V.; Prongay, A.J.; Butkiewicz, N.; Pichardo, J. Novel inhibitors of hepatitis C NS3-NS4A serine protease derived from 2-aza-bicyclo[2.2.1]heptane-3-carboxylic acid (2006), Bioorg. Med. Chem. Lett., 16, 1628-1632.
[Lin 2005] Lin, C.; Gates, C.A.; Rao, B.G.; Brennan, D.L.; Fulghum, J.R.; Luong, Y.P.; Frantz, J.D.; Lin, K.; Ma, S.; Wei, Y.Y.; Perni, R.B.; Kwong, A.D. In vitro studies of cross-resistance mutations against two hepatitis C virus serine protease inhibitors, VX-950 and BILN 2061 (2005), J. Biol. Chem., 280, 36784-36791.
[Li 2005] Li, X.D.; Sun, L.; Seth, R.B.; Pineda, G.; Chen, Z.J. Hepatitis C virus protease NS3/4A cleaves mitochondrial antiviral signaling protein off the mitochondria to evade innate immunity (2005), Proc. Natl. Acad. Sci. USA, 102, 17717-17722.
[Tedbury 2007] Tedbury, P.R.; Harris, M. Characterisation of the role of zinc in the hepatitis C virus NS2/3 auto-cleavage and NS3 protease activities (2007), J. Mol. Biol., 366, 1652-1660.
[Zuo 2007] Zuo, G.; Li, Z.; Chen, L.; Xu, X. Activity of compounds from Chinese herbal medicine Rhodiola kirilowii (Regel) Maxim against HCV NS3 serine protease (2007), Antiviral Res., 76, 86-92.
[De Francesco 2007] De Francesco, R.; Carfi, A. Advances in the development of new therapeutic agents targeting the NS3-4A serine protease or the NS5B RNA-dependent RNA polymerase of the hepatitis C virus (2007), Adv. Drug Deliv. Rev., 59, 1242-1262.
[Konstantinidis 2007] Konstantinidis, A.K.; Richardson, P.L.; Kurtz, K.A.; Tripathi, R.; Chen, C.M.; Huang, P.; Randolph, J.; Towne, D.; Donnelly, J.; Warrior, U.; Middleton, T.; Kati, W.M. Longer wavelength fluorescence resonance energy transfer depsipeptide substrates for hepatitis C virus NS3 protease (2007), Anal. Biochem., 368, 156-167.
[Zhou 2008] Zhou, Y.; Bartels, D.J.; Hanzelka, B.L.; Mueh, U.; Wei, Y.; Chu, H.M.; Tigges, A.M.; Brennan, D.L.; Rao, B.G.; Swenson, L.; Kwong, A.D.; Lin, C. Phenotypic characterization of resistant Val36 variants of hepatitis C virus NS3-4A serine protease (2008), Antimicrob. Agents Chemother., 52, 110-120.
[Johansson 2006] Johansson, P.O.; Baeck, M.; Kvarnstroem, I.; Jansson, K.; Vrang, L.; Hamelink, E.; Hallberg, A.; Rosenquist, A.; Samuelsson, B. Potent inhibitors of the hepatitis C virus NS3 protease: use of a novel P2 cyclopentane-derived template (2006), Bioorg. Med. Chem., 14, 5136-5151.
[Baeck 2007] Baeck, M.; Johansson, P.O.; Wangsell, F.; Thorstensson, F.; Kvarnstroem, I.; Ayesa, S.; Waehling, H.; Pelcman, M.; Jansson, K.; Lindstroem, S.; Wallberg, H.; Classon, B.; Rydergard, C.; Vrang, L.; Hamelink, E.; Hallberg, A.; Rosenquist, S.; Samuelsson, B. Novel potent macrocyclic inhibitors of the hepatitis C virus NS3 protease: use of cyclopentane and cyclopentene P2-motifs (2007), Bioorg. Med. Chem., 15, 7184-7202.
[Thorstensson 2007] Thorstensson, F.; Wangsell, F.; Kvarnstroem, I.; Vrang, L.; Hamelink, E.; Jansson, K.; Hallberg, A.; Rosenquist, S.; Samuelsson, B. Synthesis of novel potent hepatitis C virus NS3 protease inhibitors: discovery of 4-hydroxy-cyclopent-2-ene-1,2-dicarboxylic acid as a N-acyl-L-hydroxyproline bioisostere (2007), Bioorg. Med. Chem., 15, 827-838.
[Venkatraman 2007] Venkatraman, S.; Njoroge, F.G. Macrocyclic inhibitors of HCV NS3-4A protease: design and structure activity relationship (2007), Curr. Top. Med. Chem., 7, 1290-1301.
[Johnson 2007] Johnson, C.L.; Owen, D.M.; Gale, M. Functional and therapeutic analysis of hepatitis C virus NS3.4A protease control of antiviral immune defense (2007), J. Biol. Chem., 282, 10792-10803.
[Zhou 2007] Zhou, Y.; Mueh, U.; Hanzelka, B.L.; Bartels, D.J.; Wei, Y.; Rao, B.G.; Brennan, D.L.; Tigges, A.M.; Swenson, L.; Kwong, A.D.; Lin, C. Phenotypic and structural analyses of hepatitis C virus NS3 protease Arg155 variants: sensitivity to telaprevir (VX-950) and interferon alpha (2007), J. Biol. Chem., 282, 22619-22628.
[Poliakov 2007] Poliakov, A.; Sandstroem, A.; Akerblom, E.; Danielson, U.H. Mechanistic studies of electrophilic protease inhibitors of full length hepatic C virus (HCV) NS3 (2007), J. Enzyme Inhib. Med. Chem., 22, 191-199.
[Breiman 2006] Breiman, A.; Vitour, D.; Vilasco, M.; Ottone, C.; Molina, S.; Pichard, L.; Fournier, C.; Delgrange, D.; Charneau, P.; Duverlie, G.; Wychowski, C.; Maurel, P.; Meurs, E.F. A hepatitis C virus (HCV) NS3/4A protease-dependent strategy for the identification and purification of HCV-infected cells (2006), J. Gen. Virol., 87, 3587-3598.
[Cheng 2006] Cheng, G.; Zhong, J.; Chisari, F.V. Inhibition of dsRNA-induced signaling in hepatitis C virus-infected cells by NS3 protease-dependent and -independent mechanisms (2006), Proc. Natl. Acad. Sci. USA, 103, 8499-8504.
[Oliva 2007] Oliva, C.; Rodriguez, A.; Gonzalez, M.; Yang, W. A quantum mechanics/molecular mechanics study of the reaction mechanism of the hepatitis C virus NS3 protease with the NS5A/5B substrate (2007), Proteins, 66, 444-455.
[Franco 2008] Franco, S.; Clotet, B.; Martinez, M.A. A wide range of NS3/4A protease catalytic efficiencies in HCV-infected individuals (2008), Virus Res., 131, 260-270.
[Lin 2009] Lin, T.I.; Lenz, O.; Fanning, G.; Verbinnen, T.; Delouvroy, F.; Scholliers, A.; Vermeiren, K.; Rosenquist, A.; Edlund, M.; Samuelsson, B.; Vrang, L.; de Kock, H.; Wigerinck, P.; Raboisson, P.; Simmen, K. In vitro activity and preclinical profile of TMC435350, a potent hepatitis C virus protease inhibitor (2009), Antimicrob. Agents Chemother., 53, 1377-1385.
[Dansako 2009] Dansako, H.; Ikeda, M.; Ariumi, Y.; Wakita, T.; Kato, N. Double-stranded RNA-induced interferon-beta and inflammatory cytokine production modulated by hepatitis C virus serine proteases derived from patients with hepatic diseases (2009), Arch. Virol., 154, 801-810.
[Rebsamen 2008] Rebsamen, M.; Meylan, E.; Curran, J.; Tschopp, J. The antiviral adaptor proteins Cardif and Trif are processed and inactivated by caspases (2008), Cell Death Differ., 15, 1804-1811.
[El Hefnawi 2009] El Hefnawi, M.M.; El Behaidy, W.H.; Youssif, A.A.; Ghalwash, A.Z.; El Housseiny, L.A.; Zada, S. Natural genetic engineering of hepatitis C virus NS5A for immune system counterattack (2009), Ann. N. Y. Acad. Sci., 1178, 173-185.
[Wang 2010] Wang, L.; Fu, Q.; Dong, Y.; Zhou, Y.; Jia, S.; Du, J.; Zhao, F.; Wang, Y.; Wang, X.; Peng, J.; Yang, S.; Zhan, L. Bioluminescence imaging of Hepatitis C virus NS3/4A serine protease activity in cells and living animals (2010), Antiviral Res., 87, 50-56.
[Massariol 2010] Massariol, M.J.; Zhao, S.; Marquis, M.; Thibeault, D.; White, P.W. Protease and helicase activities of hepatitis C virus genotype 4, 5, and 6 NS3-NS4A proteins (2010), Biochem. Biophys. Res. Commun., 391, 692-697.
[Thibeault 2009] Thibeault, D.; Massariol, M.J.; Zhao, S.; Welchner, E.; Goudreau, N.; Gingras, R.; Llinas-Brunet, M.; White, P.W. Use of the fused NS4A peptide-NS3 protease domain to study the importance of the helicase domain for protease inhibitor binding to hepatitis C virus NS3-NS4A (2009), Biochemistry, 48, 744-753.
[Lemm 2010] Lemm, J.A.; OBoyle, D.; Liu, M.; Nower, P.T.; Colonno, R.; Deshpande, M.S.; Snyder, L.B.; Martin, S.W.; St Laurent, D.R.; Serrano-Wu, M.H.; Romine, J.L.; Meanwell, N.A.; Gao, M. Identification of hepatitis C virus NS5A inhibitors (2010), J. Virol., 84, 482-491.
[Martin 2011] Martin, M.M.; Condotta, S.A.; Fenn, J.; Olmstead, A.D.; Jean, F. In-cell selectivity profiling of membrane-anchored and replicase-associated hepatitis C virus NS3-4A protease reveals a common, stringent substrate recognition profile (2011), Biol. Chem., 392, 927-935.
[Abian 2010] Abian, O.; Vega, S.; Neira, J.L.; Velazquez-Campoy, A. Conformational stability of hepatitis C virus NS3 protease (2010), Biophys. J., 99, 3811-3820.
[Liu 2011] Liu, Y.H.; Ramanathan, L.; Malcolm, B.; Njoroge, G.; Chan, T.Y.; Pramanik, B.N. Screening and rank ordering of reversible mechanism-based inhibitors of hepatitis C virus NS3 protease using electrospray ionization mass spectrometry (2011), J. Mass Spectrom., 46, 764-771.
[Geitmann 2011] Geitmann, M.; Dahl, G.; Danielson, U.H. Mechanistic and kinetic characterization of hepatitis C virus NS3 protein interactions with NS4A and protease inhibitors (2011), J. Mol. Recognit., 24, 60-70.
[Aparicio 2011] Aparicio, E.; Franco, S.; Parera, M.; Andres, C.; Tural, C.; Clotet, B.; Martinez, M.A. Complexity and catalytic efficiency of hepatitis C virus (HCV) NS3 and NS4A protease quasispecies influence responsiveness to treatment with pegylated interferon plus ribavirin in HCV/HIV-coinfected patients (2011), J. Virol., 85, 5961-5969.
[Romano 2011] Romano, K.P.; Laine, J.M.; Deveau, L.M.; Cao, H.; Massi, F.; Schiffer, C.A. Molecular mechanisms of viral and host cell substrate recognition by hepatitis C virus NS3/4A protease (2011), J. Virol., 85, 6106-6116.
[Morikawa 2014] Morikawa, K.; Gouttenoire, J.; Hernandez, C.; Dao Thi, V.L.; Tran, H.T.; Lange, C.M.; Dill, M.T.; Heim, M.H.; Donze, O.; Penin, F.; Quadroni, M.; Moradpour, D. Quantitative proteomics identifies the membrane-associated peroxidase GPx8 as a cellular substrate of the hepatitis C virus NS3-4A protease (2014), Hepatology, 59, 423-433.
[Abian 2013] Abian, O.; Vega, S.; Sancho, J.; Velazquez-Campoy, A. Allosteric inhibitors of the NS3 protease from the hepatitis C virus (2013), PLoS ONE, 8, e69773.